Cholesterol metabolism
Organism: Homo sapiens. WikiPathways WP5304.
Classified as: enterocyte; cholesterol biosynthetic pathway; hepatocyte; cholesterol metabolic pathway; cholesterol transport pathway

This pathway includes the following processes regarding cholesterol metabolism: I) Absorption of cholesterol in the enterocyte, II) Forming of chylomicrons and other lipid droplets, III) Distinction between Bloch and Kandutsch-Russell cholesterol biosynthesis, IV) Absorption of cholesterol in the hepatocyte and V) Transintestinal cholesterol excretion (TICE).

Interactions (the order is not curated; it follows the arrows of the diagram):
1. Cholesterol -> Cholesterol ester (catalysed by LCAT)
2. Cholesterol ester -> APOA1:APOA2:APOC2:APOC3:APOE:Phospholipid:Cholesterol ester complex
3. APOA1:APOA2:APOC2:APOC3:APOE:Phospholipid:Cholesterol ester complex -> Phospholipid
4. APOA1:APOA2:APOC2:APOC3:APOE:Phospholipid:Cholesterol ester complex => Cholesterol ester (catalysed by SCARB1)
5. Phospholipid -> Fatty acid (catalysed by LIPG)
6. Cholesterol ester -> Cholesteryl ester (dashed line)
7. Cholesteryl ester -> Cholesterol (catalysed by LIPA)
8. Cholesterol -> APOA1:APOA2:APOC2:APOC3:APOE:Phospholipid:Cholesteryl ester complex (catalysed by ABCA1, APOA1; modified by Phospholipid)
9. Cholesterol -> Cholesterol (promoted by NPC2; dashed line)
10. Cholesterol -> Cholesterol (catalysed by VAPA:STARD3 complex; dashed line)
11. Cholesterol -> Cholesterol (promoted by NPC2; catalysed by OSBPL5:NPC1 complex; dashed line)
12. APOA1:APOA2:APOC2:APOC3:APOE:Phospholipid:Cholesteryl ester complex -> APOA1:APOA2:APOC2:APOC3:APOE:Phospholipid:Cholesterol ester complex (catalysed by LCAT; PMID 19306528)
13. APOA1:APOA2:APOC2:APOC3:APOE:Phospholipid:Cholesteryl ester complex -> Phospholipid
14. Phospholipid -> Cholesterol ester (catalysed by LCAT)
15. Cholesterol -> 27-Hydroxycholesterol (catalysed by CYP27A1)
16. 27-Hydroxycholesterol -> Bile acid (dashed line)
17. Bile acid -> Bile (catalysed by ABCB11)
18. Cholesterol -> Cholesterol (dashed line)
19. Cholesterol -> Cholesteryl ester (catalysed by SOAT1)
20. Cholesteryl ester -> Cholesterol ester [lipid droplets] (dashed line)
21. Cholesterol ester [lipid droplets] -> Cholesterol (dashed line)
22. Cholesterol -> 7-alpha-hydroxycholesterol (catalysed by CYP7A1)
23. Cholesterol -> Bile (catalysed by ABCG5)
24. 7-alpha-hydroxycholesterol -> Bile acid (dashed line)
25. Cholesteryl ester [extracellular region] => Cholesterol [extracellular region] + Fatty acid [extracellular region] (catalysed by Esterase [extracellular region]; PMID 4053916)
26. Cholesterol [extracellular region] -> Cholesterol (catalysed by NPC1L1; dashed line)
27. Cholesterol -> Cholesterol [extracellular region] (catalysed by ABCG8:ABCG5 complex; dashed line)
28. Cholesterol => Cholesteryl ester (catalysed by ACAT2)
29. Cholesteryl ester -> Pre-chylomicron (catalysed by APOB:APOA4 complex)
30. Pre-chylomicron -> Pre-chylomicron (catalysed by SAR1B; dashed line; PMID 31582260)
31. Pre-chylomicron -> APOE:APOB:APOA2:APOC2:APOC3:APOA1:APOA4:triacylglycerols complex (catalysed by APOA1)
32. APOE:APOB:APOA2:APOC2:APOC3:APOA1:APOA4:triacylglycerols complex -> APOA1:APOA2:APOC2:APOC3:APOE:Phospholipid:Cholesteryl ester complex
33. APOE:APOB:APOA2:APOC2:APOC3:APOA1:APOA4:triacylglycerols complex -> Triacylglycerol
34. APOE:APOB:APOA2:APOC2:APOC3:APOA1:APOA4:triacylglycerols complex -> APOB:APOE:Triacylglycerol:Cholesteryl ester complex
35. Triacylglycerol -> Fatty acid (this step catalyses LPL)
36. Fatty acid -> Peripheral tissue (dashed line)
37. APOB:APOE:Triacylglycerol:Cholesteryl ester complex -> Cholesteryl ester (catalysed by LRP1:APOE complex)
38. Cholesterol -> APOA1:APOA2:APOC2:APOC3:APOE:Phospholipid:Cholesteryl ester complex (bound by Phospholipid; catalysed by ABCA1, APOA1)
39. Phospholipid [extracellular region] => Lysophospholipid [extracellular region] + Fatty acid [extracellular region] (catalysed by Phospholipase [extracellular region]; PMID 8751718)
40. Lysophospholipid [extracellular region] -> Lysophospholipid (catalysed by CD36; dashed line)
41. Lysophospholipid => Phospholipid
42. Phospholipid => Pre-chylomicron (catalysed by APOB:APOA4 complex)
43. Triacylglycerol [extracellular region] -> Diacylglycerol [extracellular region] + Fatty acid [extracellular region] (catalysed by Triacylglycerol lipase [extracellular region])
44. Diacylglycerol [extracellular region] => Monoacylglycerol [extracellular region] + Fatty acid [extracellular region] (catalysed by DGL [extracellular region])
45. Monoacylglycerol [extracellular region] -> Monoacylglycerol (dashed line)
46. Monoacylglycerol => Triacylglycerol (catalysed by MGAT1)
47. Triacylglycerol => Lipid droplet (catalysed by DGAT1)
48. Triacylglycerol -> Pre-chylomicron (catalysed by MTTP)
49. Lipid droplet => Triacylglycerol (catalysed by DGAT1)
50. Fatty acid [extracellular region] -> Fatty acid (catalysed by CD36; dashed line)
51. Fatty acid [extracellular region] -> Fatty acid (catalysed by FABP2; dashed line)
52. Fatty acid [extracellular region] -> Fatty acid (catalysed by SLC27A4; dashed line)
53. Fatty acid => Phospholipid
54. Fatty acid => Cholesteryl ester (catalysed by ACAT2)
55. Fatty acid => Triacylglycerol
56. APOA1 stimulates ABCA1
57. [Fatty acid beta-oxidation] -> Acetyl-CoA
58. Acetyl-CoA -> HMG-CoA (catalysed by HMGCS1)
59. HMG-CoA -> Mevalonic acid (catalysed by HMGCR)
60. Mevalonic acid -> Mevalonic acid-5P (catalysed by MVK)
61. Mevalonic acid-5P -> Mevalonic acid 5-pyrophosphate (catalysed by PMVK)
62. Mevalonic acid 5-pyrophosphate -> Isopentenyl pyrophosphate (catalysed by MVD)
63. Isopentenyl pyrophosphate -> Dimethylallyl pyrophosphate (catalysed by IDI1)
64. Dimethylallyl pyrophosphate + Isopentenyl pyrophosphate -> Geranyl-PP (catalysed by FDPS)
65. Dimethylallyl pyrophosphate -> Isopentenyl pyrophosphate
66. Geranyl-PP + Isopentenyl pyrophosphate -> farnesyl pyrophosphate (catalysed by FDPS)
67. farnesyl pyrophosphate -> Squalene (catalysed by FDFT1)
68. Squalene -> (S)-2,3-Epoxysqualene (catalysed by SQLE)
69. (S)-2,3-Epoxysqualene -> lanosterol (catalysed by LSS)
70. lanosterol -> ff-MAS (catalysed by CYP51A1)
71. lanosterol => 24,25-dihydrolanosterol (catalysed by DHCR24)
72. ff-MAS -> t-MAS (catalysed by LBR:TM7SF2 complex)
73. ff-MAS -> Dihydro-ff-MAS (catalysed by DHCR24)
74. t-MAS -> Zymosterol (catalysed by HSD17B7:NSDHL:SC4MOL (MSMO1) complex)
75. t-MAS -> Dihydro-t-MAS (catalysed by DHCR24)
76. Zymosterol -> Dehydrolathosterol (catalysed by EBP)
77. Zymosterol -> Zymostenol (catalysed by DHCR24)
78. Dehydrolathosterol -> Dehydrodesmosterol (catalysed by SC5DL)
79. Dehydrolathosterol -> Lathosterol (catalysed by DHCR24)
80. Dehydrodesmosterol -> desmosterol (catalysed by DHCR7)
81. Dehydrodesmosterol -> 7-Dehydrocholesterol (catalysed by DHCR24)
82. desmosterol -> Cholesterol (catalysed by DHCR24)
83. Cholesterol => Cholesterol (dashed line)
84. 7-Dehydrocholesterol -> Cholesterol (catalysed by DHCR7)
85. Lathosterol -> 7-Dehydrocholesterol (catalysed by SC5DL)
86. Zymostenol -> Lathosterol (catalysed by EBP)
87. Dihydro-t-MAS -> Zymostenol (catalysed by HSD17B7:NSDHL:SC4MOL (MSMO1) complex)
88. Dihydro-ff-MAS -> Dihydro-t-MAS (catalysed by LBR:TM7SF2 complex)
89. 24,25-dihydrolanosterol => Dihydro-ff-MAS (catalysed by CYP51A1)
90. APOC1:APOA1 complex -> LCAT
91. APOH:APOC2 complex -> LPL
92. APOC1 binds CETP
93. ANGPTL8 -> ANGPTL3
94. ANGPTL3 -> LPL
95. LRP1 stimulates LDLR (PMID 30354248)
96. Secreted -> LPA:Cholesteryl ester:APOB complex (dashed line)
97. LRPAP1 stimulates LRP1
98. Acetyl-CoA => HMG-CoA (catalysed by HMGCS1)
99. HMG-CoA => Mevalonic acid (catalysed by HMGCR)
100. Mevalonic acid => Mevalonic acid-5P (catalysed by MVK)
101. Mevalonic acid-5P => Mevalonic acid 5-pyrophosphate (catalysed by PMVK)
102. Mevalonic acid 5-pyrophosphate => Isopentenyl pyrophosphate (catalysed by MVD)
103. TSPO -> STARD3:VDAC1 complex
104. TSPO -> STAR:VDAC1 complex
105. STARD3:VDAC1 complex catalyses VDAC1
106. STAR:VDAC1 complex catalyses VDAC1
107. Triacylglycerol [lipid droplets] -> APOC2:APOC3:APOB:APOE:Triacylglycerol complex (dashed line)
108. APOC2:APOC3:APOB:APOE:Triacylglycerol complex => Apolipoprotein B-100 (APOB):APOC2:APOC3:APOE:Triacylglycerol complex (dashed line)
109. APOC2:APOC3:APOB:APOE:Triacylglycerol complex => VLDL degradation (catalysed by CIDEB:SORT1:APOB complex)
110. Apolipoprotein B-100 (APOB):APOC2:APOC3:APOE:Triacylglycerol complex => Cholesterol (catalysed by LDLR)
111. Apolipoprotein B-100 (APOB):APOC2:APOC3:APOE:Triacylglycerol complex -> Triacylglycerol
112. Apolipoprotein B-100 (APOB):APOC2:APOC3:APOE:Triacylglycerol complex -> Phospholipid
113. Apolipoprotein B-100 (APOB):APOC2:APOC3:APOE:Triacylglycerol complex => Apolipoprotein B-100 (APOB):APOE:Cholesteryl ester:Triacylglycerol complex
114. Apolipoprotein B-100 (APOB):APOC2:APOC3:APOE:Triacylglycerol complex -> Cholesteryl ester
115. Triacylglycerol -> Fatty acid (catalysed by LPL)
116. Phospholipid => APOA1:APOA2:APOC2:APOC3:APOE:Phospholipid:Cholesterol ester complex (catalysed by PLTP)
117. Apolipoprotein B-100 (APOB):APOE:Cholesteryl ester:Triacylglycerol complex => Triacylglycerol
118. Apolipoprotein B-100 (APOB):APOE:Cholesteryl ester:Triacylglycerol complex -> Apolipoprotein B-100 (APOB):Cholesteryl ester complex
119. Triacylglycerol -> Fatty acid (catalysed by LIPC)
120. Fatty acid -> Fatty acid (catalysed by LDLR; dashed line)
121. Apolipoprotein B-100 (APOB):Cholesteryl ester complex => Cholesterol (catalysed by LDLR)
122. Apolipoprotein B-100 (APOB):Cholesteryl ester complex -> LPA:Cholesteryl ester:APOB complex
123. Apolipoprotein B-100 (APOB):Cholesteryl ester complex => Degradation (catalysed by MYLIP, LDLR:LDLRAP1 complex)
124. Cholesterol -> Cholesteryl ester (bound by Fatty acid; this step binds Fatty acid)
125. Cholesterol => Cholesterol (catalysed by ABCA1, APOA1; bound by Phospholipid)
126. Cholesteryl ester -> Cholesterol
127. Cholesterol => APOA1:APOA2:APOC2:APOC3:APOE:Phospholipid:Cholesteryl ester complex
128. Cholesteryl ester -> Triacylglycerol (catalysed by CETP)
129. Triacylglycerol => APOA1:APOA2:APOC2:APOC3:APOE:Phospholipid:Cholesterol ester complex
130. Triacylglycerol => Cholesteryl ester
131. Steroid biosynthesis -> Cholesterol
132. Dimethylallyl pyrophosphate <=> Isopentenyl pyrophosphate (catalysed by IDI1)
133. Geranyl-PP => Farnesyl pyrophosphate (catalysed by FDPS)
134. Farnesyl pyrophosphate => Squalene (catalysed by FDFT1)
135. Squalene => (S)-2,3-Epoxysqualene (catalysed by SQLE)
136. (S)-2,3-Epoxysqualene => Lanosterol (catalysed by LSS)
137. Lanosterol => 24,25-dihydrolanosterol (catalysed by DHCR24)
138. Lanosterol => ff-MAS (catalysed by CYP51A1)
139. 24,25-dihydrolanosterol -> Dihydro-ff-MAS (catalysed by CYP51A1)
140. Dihydro-ff-MAS -> Dihydro-t-MAS (catalysed by TM7SF2:LBR complex)
141. Lathosterol => 7-Dehydrocholesterol (catalysed by SC5DL)
142. 7-Dehydrocholesterol => Cholesterol (catalysed by DHCR7)
143. Dehydrodesmosterol -> Desmosterol (catalysed by DHCR7)
144. Desmosterol => Cholesterol (catalysed by DHCR24)
145. Apolipoprotein B-100 (APOB):Cholesteryl ester complex -> Apolipoprotein B-100 (APOB):Cholesterol ester complex (catalysed by PCSK9:SORT1:LDLR:APOB complex; dashed line)
146. Apolipoprotein B-100 (APOB):Cholesterol ester complex -> Apolipoprotein B-100 (APOB):Cholesterol ester complex (catalysed by SORT1; dashed line)
147. Apolipoprotein B-100 (APOB):Cholesterol ester complex -> PCSK9:LDLR complex (dashed line)
148. Apolipoprotein B-100 (APOB):Cholesterol ester complex -> Cholesteryl ester (dashed line)
149. Apolipoprotein B-100 (APOB):Cholesterol ester complex -> Degradation (catalysed by LDLR:PCSK9 complex)
150. PCSK9:LDLR complex -> LDLR:LDLRAP1 complex (dashed line)
151. LDLR:LDLRAP1 complex -> Apolipoprotein B-100 (APOB):Cholesteryl ester complex (dashed line)

Also drawn, without a connecting line: CD36

Genes and proteins (73): LRP1, APOE, PCSK9, APOC1, EBP, APOB, CYP7A1, LPL, DHCR24, LCAT, TSPO, SORT1, ABCA1, ABCB11, APOA1, ABCG5, LRPAP1, LDLR, STAR, ANGPTL3, SLC27A4, ANGPTL8, APOH, VAPA, MGAT1, CYP27A1, SOAT1, STARD3, APOA2, APOC2, CIDEB, APOC3, OSBPL5, LIPA, LPA, LIPG, MTTP, TM7SF2, HSD17B7, CETP, LDLRAP1, MYLIP, NPC1, PLTP, APOA4, CYP51A1, DGAT1, VDAC1, CD36, LIPC, SCARB1, NPC2, LBR, Triacylglycerol lipase, NPC1L1, ACAT2, SAR1B, NSDHL, FDPS, HMGCS1, MSMO1, SQLE, IDI1, MVD, HMGCR, DHCR7, PMVK, SC5D, FDFT1, LSS, MVK, FABP2, ABCG8

Metabolites: Zymostenol, Phospholipase, 7-alpha-hydroxycholesterol, Esterase, Bile acid, Desmosterol, 24,25-dihydrolanosterol, 27-Hydroxycholesterol, Lanosterol, Zymosterol, Phospholipid, Cholesterol, Cholesteryl ester, Triacylglycerol, Fatty acid, Diacylglycerol, Monoacylglycerol, DGL, Lysophospholipid, Lipid droplet, triacylglycerols, Cholesterol ester, (S)-2,3-Epoxysqualene, Mevalonic acid, Farnesyl pyrophosphate, Lathosterol, Mevalonic acid 5-pyrophosphate, 7-Dehydrocholesterol, Isopentenyl pyrophosphate, HMG-CoA, Geranyl-PP, Mevalonic acid-5P, Squalene, Acetyl-CoA, Dimethylallyl pyrophosphate, lanosterol, farnesyl pyrophosphate, desmosterol

Linked pathways: Fatty acid beta-oxidation
Diagram labels: Intestinal lumen; Enterocyte; Endoplasmic reticulum; Golgi apparatus; Mitochondrion; Peripheral tissue; Fat digestion and absorption; Exocytosis; Transintestinal cholesterol excretion (TICE); IDL; Nascent HDL; HDL; VLDL; Chylomicron; LDL; Lp(a); Hepatocyte; Endocytosis; Exocytosed via Golgi; Chylomicron remnant; Lysosome; Recycling; Endosome; Carrier; Lipid droplets; Primary bile acid biosynthesis; Terpenoid backbone biosynthesis; Bile secretion
Notes on components:
- NSDHL: NAD(P) dependent steroid dehydrogenase-like
Literature for components:
- LDLR: PMID 31049152
References:
- Huang B et al. (2020) Cholesterol metabolism in cancer: mechanisms and therapeutic opportunities. Nat Metab. PMID 32694690
- Ponz de Leon M et al. (1985) Cholesterol esterase activity of human intestinal mucosa. Dig Dis Sci. PMID 4053916
- Ko CW et al. (2020) Regulation of intestinal lipid metabolism: current concepts and relevance to disease. Nat Rev Gastroenterol Hepatol. PMID 32015520
- Grefhorst A et al. (2019) The TICE Pathway: Mechanisms and Lipid-Lowering Therapies. Methodist Debakey Cardiovasc J. PMID 31049152
- Roberts MF (1996) Phospholipases: structural and functional motifs for working at an interface. FASEB J. PMID 8751718
- Tall AR et al. (2022) Addressing dyslipidemic risk beyond LDL-cholesterol. J Clin Invest. PMID 34981790
- Gonias SL (2018) Mechanisms by Which LRP1 (Low-Density Lipoprotein Receptor-Related Protein-1) Maintains Arterial Integrity. Arterioscler Thromb Vasc Biol. PMID 30354248
- Rousset X et al. (2009) Lecithin: cholesterol acyltransferase--from biochemistry to role in cardiovascular disease. Curr Opin Endocrinol Diabetes Obes. PMID 19306528
- Mitsche MA et al. (2015) Flux analysis of cholesterol biosynthesis in vivo reveals multiple tissue and cell-type specific pathways. Elife. PMID 26114596
- Porter FD (2002) Malformation syndromes due to inborn errors of cholesterol synthesis. J Clin Invest. PMID 12235098
- Hegele RA et al. (2020) Rare dyslipidaemias, from phenotype to genotype to management: a European Atherosclerosis Society task force consensus statement. Lancet Diabetes Endocrinol. PMID 31582260